SplA/ryanodine receptor domain and SOCS box containing family
Organism: Homo sapiens
Source: HGNC, mainclass

Members (4):
1. SPSB1, SPSB2, SPSB3, SPSB4